# cytokine il17 family
Organism: Homo sapiens
Source: ICELLNET, functional category of intercellular communication
Parent category: receptor

Members (4):
IL17RA, IL17RB, IL17RC, IL17RE